MNXR194360: reaction in the MetaNetX namespace

Reaction: reduced [NADPH--hemoprotein reductase] + asperaculane G + O2 = oxidized [NADPH--hemoprotein reductase] + aculene D + CO2 + 2 H2O
Not balanced or not checked.
Compounds:
- reduced [NADPH--hemoprotein reductase] (MNXM1090405; rheaG:11964)
- asperaculane G (MNXM1119292; chebi:155911), C15H21O4, charge -1, SMILES CC1=CC[C@@H]2/C(=C(\C)C(=O)[O-])C[C@@H](O)[C@@]2(C)[C@@H](O)C1
- O2 (MNXM735438; chebi:15379), O2, charge 0, SMILES O=O
- oxidized [NADPH--hemoprotein reductase] (MNXM1090406; rheaG:11965)
- aculene D (MNXM1119291; chebi:155910), C14H20O2, charge 0, SMILES CCC1=CC(=O)[C@]2(C)[C@@H]1CC=C(C)C[C@@H]2O
- CO2 (MNXM13; chebi:16526), CO2, charge 0, SMILES O=C=O
- H2O (WATER; mnx:WATER), H2O, charge 0, SMILES [H]O[H]

The same reaction in each source database:
- Rhea 65092: asperaculane G + reduced [NADPH--hemoprotein reductase] + O2 = aculene D + oxidized [NADPH--hemoprotein reductase] + CO2 + 2 H2O
